MPEG1 (Homo sapiens): relations recorded in Comparative Toxicogenomics Database
Gene-to-gene relations here were derived automatically, often by joining two papers through a shared chemical. They need not mean that one gene acts on the other.

MPEG1 is affected by CGP 52608 [PMID 28238834]; all-trans-retinoic acid [PMID 33167477]; benzo[a]pyrene [PMID 19770486, 20064835, 27901495]; cadmium atom [PMID 35301059]; calcitriol [PMID 26485663]; cyclosporin A [PMID 27989131]; lead(0) [PMID 19921347]; nickel atom [PMID 24768652, 25583101]; ozone [PMID 35430440]; perfluorooctanoic acid [PMID 36326898]; sulforaphane [PMID 26833863].
MPEG1 is in a complex with RORA.